Protein: USP31 (ubiquitin specific peptidase 31)
Species: Homo sapiens
Database: PhosphoSitePlus regulatory sites
Protein type: DEUBIQUITINASE; EC 3.4.19.12; Protease; Ubiquitin-specific protease
UniProt: Q70CQ4

Modified sites with a known effect (1):
- K1264 acetylation: SSVKSVCkNTGDDEA | function: enzymatic activity, inhibited | process: carcinogenesis, induced; apoptosis, inhibited | note: acetylation of USP31 is beneficial for cancer cell growth | PMID 34184746
